microRNA: hsa-miR-23c
Species: Homo sapiens
Database: DIANA-TarBase

Experimentally supported targets (96):
IREB2, FXYD6, ARRDC3, TIPRL, PARP14, ZNF92, TSNAX, PTP4A2, ZNF626, CXCL12, NDRG4, CNOT8, ANXA11, CCNI, RAB21, NUFIP2, ZNF606, KCNK3, TUBA1B, ZNF217, TBC1D14, ARHGAP19, ZBTB25, VLDLR, LDAH,
PKIA, PRDX3, HIC1, MXRA7, KLF10, HAPSTR1, FOSB, FBXO10, MAML1, TET3, ST3GAL5, CPSF4, TET2, TNRC6B, TNRC6A, CFAP97, RIC8B, RNF19A, MAP1B, ZNF254, PPA1, SPATA13, SETD2, EIF2A, PDP2,
AKAP11, PBRM1, PNRC2, MID1IP1, TTC3, TOP2B, ANPEP, GZF1, IPO5, NOL4L, SNX14, RAB3C, IFIT2, MRPL37, TULP3, DUSP5, THBS1, UBE2M, ATP6V0A1, STK4, C22orf39, SLTM, PPP1CB, MCFD2, ZNF761,
TMEM87B, SECISBP2, RUFY2, TIPARP, ZNF714, ADCY6, DNAJB5, MEIS1, SEC24C, REL, SORT1, XPO1, ZC3H8, SEC23A, MARCKSL1, PDPR, LPP, BTN3A2, TENT4B, RFX7, ATF2
